Caption: Simplified pathway of steroid biosynthesis and metabolism with boxed diagnostic analytes included in the quantification method. Colors indicate their role in steroid metabolism. White: early steroid hormone precursor, light blue: androgen precursor, dark blue: androgen, yellow: glucocorticoid precursor, orange: glucocorticoid.
Paper: Targeted metabolic profiling of urinary steroids with a focus on analytical accuracy and sample stability. Nora Vogg, et al. J Mass Spectrom Adv Clin Lab. 2022 Aug;25:44-52. PMC9334310, F1
Pathway figure: Targeted metabolic profiling of urinary steroids with a focus on analytical accuracy and sample stability
